POLA (DNA polymerase  alpha)
Signalling relations curated in SPIKE. Organism: Homo sapiens.

- Complex with members: POLA1, POLA2
- Member of: DNA polymerase alpha:primase (complex)